CUL8-MMS1-ORC5 E3 ubiquitin ligase complex
Organism: Saccharomyces cerevisiae S288C
Complex Portal accession: CPX-1167
Also called: CRL complex; Cullin-RING ligase complex

A ubiquitin ligase complex that may be involved in regulation of DNA replication origins.

Properties: A typical Cullin-RING ligase consists of the RING protein HRT1, a cullin, a linker protein, and a substrate receptor. The globular HRT1 binds the E2 enzyme and appears to stimulate ubiquitin transfer by induction of subtle structural changes.

Gene Ontology: regulation of DNA replication (GO:0006275); ubiquitin protein ligase activity (GO:0061630); Cul8-RING ubiquitin ligase complex (GO:0035361)

Components:
1. RTT101 (Cullin-8, UniProt P47050)
2. ORC5 (Origin recognition complex subunit 5, UniProt P50874)
3. MMS1 (E3 ubiquitin-protein ligase linker protein MMS1, UniProt Q06211)
4. HRT1 (RING-box protein HRT1, UniProt Q08273)

EC: 2.3.2
Evidence: biological system reconstruction evidence based on inference from background scientific knowledge used in manual assertion (ECO:0005547)
References: PMID 20139071, PMID 21554755